Organism: Sulfolobus acidocaldarius (strain ATCC 33909 / DSM 639 / JCM 8929 / NBRC 15157 / NCIMB 11770)

Sub-pathway: D-glyceraldehyde 3-phosphate and pyruvate from 2-dehydro-3-deoxy-D-gluconate
Step 2 of 2: 2-dehydro-3-deoxy-phosphogluconate/2-dehydro-3-deoxy-6-phosphogalactonate aldolase, gene Saci_0225, UniProt Q4JC35, EC 4.1.2.55
  2-dehydro-3-deoxy-6-phospho-D-gluconate = D-glyceraldehyde 3-phosphate + pyruvate [RHEA:17089] PMID:17176250
  2-dehydro-3-deoxy-6-phospho-D-galactonate = D-glyceraldehyde 3-phosphate + pyruvate [RHEA:24464] PMID:17176250
  Function: Involved in the degradation of glucose and galactose via the Entner-Doudoroff pathway. Catalyzes the reversible cleavage of 2-keto-3-deoxy-6-phosphogluconate (KDPG) and 2-keto-3-deoxygluconate (KDG) forming pyruvate and glyceraldehyde 3-phosphate or glyceraldehyde, respectively. It is also able to catalyze the reversible cleavage of 2-keto-3-deoxy-6-phosphogalactonate (KDPGal) and 2-keto-3-deoxygalactonate (KDGal).

Pathway: 2-dehydro-3-deoxy-D-gluconate degradation (carbohydrate acid metabolism) in Sulfolobus acidocaldarius (strain ATCC 33909 / DSM 639 / JCM 8929 / NBRC 15157 / NCIMB 11770).
